# MAZ
Type: protein
Organism: Homo sapiens
Identifier: P56270
Protein name: Myc-associated zinc finger protein

Curated causal relations that act on it:
CSNK2A1 (Casein kinase II subunit alpha) up-regulates MAZ by phosphorylation at Ser460 (PTAVGSLsGAEGVPV).
  Evidence (PMID 10448092; Homo sapiens, HeLa cell): Site-specific mutagenesis of maz revealed that the serine residue at position 480 was the major site of phosphorylation by ckii both in vitro and in vivo. Phosphorylation of maz by ckii at this serine residue was required for maximum binding of maz to the pyrimidine-rich dna of the nuclease-hypersensitive element (nhe) in the 5'-end promoter region of the c-myc gene. Mutation of serine at position 480 to alanine eliminated the dna-binding activity of maz to this element.

MAPK3 (Mitogen-activated protein kinase 3) up-regulates MAZ by phosphorylation at Thr72 (AAPAPPPtPQAPAAE).
  Evidence (PMID 11809795; Homo sapiens): Together, these results show that activation of saf-1 in response to il-1 and -6 is mediated via map kinase-regulated phosphorylation.